Regulatory necrosis in traumatic brain injury
The role of regulatory necrosis in traumatic brain injury. Zhenyu Nie, et al. Front Mol Neurosci. 2022;15:1005422. PMC9622788, F1

The necroptosis involved in traumatic brain injury (TBI). After TBI occurs, the RIPK1/RIPK3/MLKL pathway is activated, in which the Nec-1, Mel, 2-BFI, CYLD, and CHMP4B can alleviate the necroptosis and protect the neural function by inhibiting the RIP1 and RIP3. Hydrogen-rich saline can inhibit the RIP1 and RIP3 through the ROS/HO-1 pathway. While RIP1 can inhibit the oxidative stress and the apoptosis which occurred after TBI through the AMPK signal pathway. Perampanel can inhibit the RIPK1/RIPK3/MLKL pathway through the AKT/GSK3β pathway, thereby alleviating the necroptosis.

Possible Homo sapiens genes, matched automatically to the figure's text: ME1, TRAF2, TRADD, CYLD, MLKL, HT, GSK3B, ARC, CHMP4B
